Data on one enzyme class from the literature (BRENDA) (part 3 of 10)
Reaction: a 2'-deoxyribonucleoside 5'-triphosphate + DNAn = diphosphate + DNAn+1
Inhibitors (-) in Human immunodeficiency virus 1: 4-([2-[(1-[[4-(methanesulfonyl)phenyl]methyl]piperidin-4-yl)amino]-6,7-dihydro-5H-cyclopenta[d]pyrimidin-4-yl]oxy)-3,5-dimethylbenzonitrile [Kang 2019]; 4-([2-[(1-[[4-(methanesulfonyl)phenyl]methyl]piperidin-4-yl)amino]-6,7-dihydrothieno[3,2-d]pyrimidin-4-yl]oxy)-3,5-dimethylbenzonitrile [Kang 2019]; 4-([2-[(1-[[4-(methanesulfonyl)phenyl]methyl]piperidin-4-yl)amino]-7,8-dihydro-6H-thiopyrano[3,2-d]pyrimidin-4-yl]oxy)-3,5-dimethylbenzonitrile [Kang 2019]; 4-([2-[(8-[[4-(methanesulfonyl)phenyl]methyl]-8-azabicyclo[3.2.1]octan-3-yl)amino]thieno[3,2-d]pyrimidin-4-yl]oxy)-3,5-dimethylbenzonitrile [Kang 2019]; 4-[(2-[[(3R)-1-[[4-(methanesulfonyl)phenyl]methyl]pyrrolidin-3-yl]amino]thieno[3,2-d]pyrimidin-4-yl)oxy]-3,5-dimethylbenzonitrile [Kang 2019]; 4-[(2-[[(3S)-1-[[4-(methanesulfonyl)phenyl]methyl]pyrrolidin-3-yl]amino]thieno[3,2-d]pyrimidin-4-yl)oxy]-3,5-dimethylbenzonitrile [Kang 2019]; 4-[(3-[[4-(4-cyano-2,6-dimethylphenoxy)thieno[3,2-d]pyrimidin-2-yl]amino]-8-azabicyclo[3.2.1]octan-8-yl)methyl]benzamide [Kang 2019]; 4-[(3-[[4-(4-cyano-2,6-dimethylphenoxy)thieno[3,2-d]pyrimidin-2-yl]amino]-8-azabicyclo[3.2.1]octan-8-yl)methyl]benzene-1-sulfonamide [Kang 2019]; 4-[(3-[[4-(4-cyano-2,6-dimethylphenoxy)thieno[3,2-d]pyrimidin-2-yl]amino]azetidin-1-yl)methyl]benzamide [Kang 2019]; 4-[(3-[[4-(4-cyano-2,6-dimethylphenoxy)thieno[3,2-d]pyrimidin-2-yl]amino]azetidin-1-yl)methyl]benzene-1-sulfonamide [Kang 2019]; 4-[(4-[[4-(4-cyano-2,6-dimethylphenoxy)-5,6,7,8-tetrahydroquinazolin-2-yl]amino]piperidin-1-yl)methyl]benzamide [Kang 2019]; 4-[(4-[[4-(4-cyano-2,6-dimethylphenoxy)-5,6,7,8-tetrahydroquinazolin-2-yl]amino]piperidin-1-yl)methyl]benzene-1-sulfonamide [Kang 2019]; 4-[(4-[[4-(4-cyano-2,6-dimethylphenoxy)-5,7-dihydrofuro[3,4-d]pyrimidin-2-yl]amino]piperidin-1-yl)methyl]benzamide [Kang 2019]; 4-[(4-[[4-(4-cyano-2,6-dimethylphenoxy)-5,7-dihydrofuro[3,4-d]pyrimidin-2-yl]amino]piperidin-1-yl)methyl]benzene-1-sulfonamide [Kang 2019]; 4-[(4-[[4-(4-cyano-2,6-dimethylphenoxy)-5,7-dihydrothieno[3,4-d]pyrimidin-2-yl]amino]piperidin-1-yl)methyl]benzene-1-sulfonamide [Kang 2019]; 4-[(4-[[4-(4-cyano-2,6-dimethylphenoxy)-6,7-dihydro-5H-cyclopenta[d]pyrimidin-2-yl]amino]piperidin-1-yl)methyl]benzamide [Kang 2019]; 4-[(4-[[4-(4-cyano-2,6-dimethylphenoxy)-6,7-dihydro-5H-cyclopenta[d]pyrimidin-2-yl]amino]piperidin-1-yl)methyl]benzene-1-sulfonamide [Kang 2019]; 4-[(4-[[4-(4-cyano-2,6-dimethylphenoxy)-6,7-dihydrothieno[3,2-d]pyrimidin-2-yl]amino]piperidin-1-yl)methyl]benzamide [Kang 2019]
Inhibitors (-) in Human immunodeficiency virus 1: 4-[(4-[[4-(4-cyano-2,6-dimethylphenoxy)-6,7-dihydrothieno[3,2-d]pyrimidin-2-yl]amino]piperidin-1-yl)methyl]benzene-1-sulfonamide [Kang 2019]; 4-[(4-[[4-(4-cyano-2,6-dimethylphenoxy)-7,8-dihydro-6H-thiopyrano[3,2-d]pyrimidin-2-yl]amino]piperidin-1-yl)methyl]benzamide [Kang 2019]; 4-[(4-[[4-(4-cyano-2,6-dimethylphenoxy)-7,8-dihydro-6H-thiopyrano[3,2-d]pyrimidin-2-yl]amino]piperidin-1-yl)methyl]benzene-1-sulfonamide [Kang 2019]; 4-[(4-[[4-(4-cyano-2,6-dimethylphenoxy)thieno[3,2-d]pyrimidin-2-yl]amino]azepan-1-yl)methyl]benzamide [Kang 2019]; 4-[(4-[[4-(4-cyano-2,6-dimethylphenoxy)thieno[3,2-d]pyrimidin-2-yl]amino]azepan-1-yl)methyl]benzene-1-sulfonamide [Kang 2019]; 4-[[(3R)-3-[[4-(4-cyano-2,6-dimethylphenoxy)thieno[3,2-d]pyrimidin-2-yl]amino]pyrrolidin-1-yl]methyl]benzamide [Kang 2019]; 4-[[(3R)-3-[[4-(4-cyano-2,6-dimethylphenoxy)thieno[3,2-d]pyrimidin-2-yl]amino]pyrrolidin-1-yl]methyl]benzene-1-sulfonamide [Kang 2019]; 4-[[(3S)-3-[[4-(4-cyano-2,6-dimethylphenoxy)thieno[3,2-d]pyrimidin-2-yl]amino]pyrrolidin-1-yl]methyl]benzamide [Kang 2019]; 4-[[(3S)-3-[[4-(4-cyano-2,6-dimethylphenoxy)thieno[3,2-d]pyrimidin-2-yl]amino]pyrrolidin-1-yl]methyl]benzene-1-sulfonamide [Kang 2019]; 4-[[2-([1-[(4-aminophenyl)methyl]piperidin-4-yl]amino)-5,7-dihydrothieno[3,4-d]pyrimidin-4-yl]oxy]-3,5-dimethylbenzonitrile [Kang 2019]; N-[4-[(4-[[4-(4-cyano-2,6-dimethylphenoxy)thieno[3,2-d]pyrimidin-2-yl]amino]piperidin-1-yl)methyl]phenyl]methanesulfonamide [Kang 2019]
Ki in Human immunodeficiency virus 1: 0.0000029 mM for 3'-Azido-2',3'-dideoxythymidine 5'-triphosphate (pH 8.0, 37°C, reaction with poly(rA)*oligo(dT)20, group O enzyme) [Quinones-Mateu 1997]; 0.0000059 mM for ddTTP (pH 8.0, 37°C, reaction with poly(rA)*oligo(dT)20, group O enzyme) [Quinones-Mateu 1997]; 0.0000063 mM for 3'-Azido-2',3'-dideoxythymidine 5'-triphosphate (pH 8.0, 37°C, reaction with poly(rA)*oligo(dT)20, group M enzyme) [Quinones-Mateu 1997]; 0.000014 mM for ddTTP (pH 8.0, 37°C, reaction with poly(rA)*oligo(dT)20, group M enzyme) [Quinones-Mateu 1997]; inhibition kinetic analysis of 2-deoxyadenosine 5-triphosphate compounds with wild-type and mutant K65R enzymes, overview [Kim 2012]
IC50 in Human immunodeficiency virus 1: 0.2 mM for loviride (IC50: 0.0082-0.16 mM, depending on the substrate used.The enzyme from the group M strain BH10 isolate is sensitive. The enzyme from the Spanish HIV-1 group O isolate shows high-level resistance with IC50 above 0.2 mM) [Quinones-Mateu 1997]; 0.2 mM for nevirapine (the enzyme from the group M strain BH10 isolate is sensitive, the enzyme from the Spanish HIV-1 group O isolate shows high-level resistance with IC50 above 0.2 mM) [Quinones-Mateu 1997]; 0.0000037 mM for efavirenz (mutant enzyme Y181C) [Hang 2007]; 0.0000039 mM for efavirenz (wild-type enzyme) [Hang 2007]; 0.0000046 mM for GW8248 (mutant enzyme K103N) [Hang 2007]; 0.0000051 mM for GW8248 (mutant enzyme K103N/Y181C) [Hang 2007]; 0.0000054 mM for capravirine (mutant enzyme K103N) [Hang 2007]; 0.0000059 mM for GW8248 (mutant enzyme Y181C) [Hang 2007]; 0.0000082 mM for GW8248 (wild-type enzyme) [Hang 2007]; 0.0000086 mM for capravirine (wild-type enzyme) [Hang 2007]; 0.0000112 mM for capravirine (mutant enzyme K103N/Y181C) [Hang 2007]; 0.0000126 mM for TMC-125 (mutant enzyme K103N) [Hang 2007]; 0.0000183 mM for capravirine (mutant enzyme Y181C) [Hang 2007]; 0.0000209 mM for TMC-125 (mutant enzyme Y181C) [Hang 2007]; 0.0000245 mM for TMC-125 (wild-type enzyme) [Hang 2007]; 0.0000324 mM for TMC-125 (mutant enzyme K103N/Y181C) [Hang 2007]; 0.0000647 mM for TMC-125 (mutant enzyme Y188L) [Hang 2007]; 0.0000679 mM for GW8248 (mutant enzyme Y188L) [Hang 2007]; 0.0000734 mM for efavirenz (mutant enzyme K103N) [Hang 2007]; 0.0000849 mM for efavirenz (mutant enzyme K103N/Y181C) [Hang 2007]; 0.000228 mM for efavirenz (mutant enzyme Y188L) [Hang 2007]; 0.000411 mM for capravirine (mutant enzyme Y188L) [Hang 2007]; 0.002217 mM for nevirapine (wild-type enzyme) [Hang 2007]; 0.00002 mM for 3'-azido-2',3'-dideoxythymidine-5'-triphosphate (mutant enzyme I132A) [Nissley 2007]; 0.00003 mM for 3'-azido-2',3'-dideoxythymidine-5'-triphosphate (mutant enzyme E138A) [Nissley 2007]; 0.00003 mM for 3'-azido-2',3'-dideoxythymidine-5'-triphosphate (mutant enzyme I132M) [Nissley 2007]; 0.00004 mM for 3'-azido-2',3'-dideoxythymidine-5'-triphosphate (mutant enzyme I135A) [Nissley 2007]; 0.00006 mM for 3'-dideoxythymidine triphosphate (mutant enzyme I132M) [Nissley 2007]; 0.00006 mM for 3'-azido-2',3'-dideoxythymidine-5'-triphosphate (mutant enzyme I135M) [Nissley 2007]; 0.00006 mM for 3'-azido-2',3'-dideoxythymidine-5'-triphosphate (mutant enzyme N137A) [Nissley 2007]; 0.00006 mM for 3'-azido-2',3'-dideoxythymidine-5'-triphosphate (mutant enzyme T139V) [Nissley 2007]
IC50 in Human immunodeficiency virus 1: 0.00006 mM for 3'-azido-2',3'-dideoxythymidine-5'-triphosphate (wild-type enzyme) [Nissley 2007]; 0.00007 mM for 3'-azido-2',3'-dideoxythymidine-5'-triphosphate (mutant enzyme E138K) [Nissley 2007]; 0.00007 mM for 3'-dideoxythymidine triphosphate (mutant enzyme I132A) [Nissley 2007]; 0.00008 mM for 3'-dideoxythymidine triphosphate (mutant enzyme I135A) [Nissley 2007]; 0.000087 mM for efavirenz (mutant enzyme N137A) [Nissley 2007]; 0.00009 mM for 3'-dideoxythymidine triphosphate (mutant enzyme E138A) [Nissley 2007]; 0.00009 mM for efavirenz (mutant enzyme I132A) [Nissley 2007]; 0.00009 mM for 3'-dideoxythymidine triphosphate (mutant enzyme I135M) [Nissley 2007]; 0.0000942 mM for efavirenz (wild-type enzyme) [Nissley 2007]; 0.0001 mM for 3'-dideoxythymidine triphosphate (mutant enzyme E138K) [Nissley 2007]; 0.0001 mM for 3'-dideoxythymidine triphosphate (mutant enzyme N137A) [Nissley 2007]; 0.0001 mM for 3'-dideoxythymidine triphosphate (mutant enzyme T139V) [Nissley 2007]; 0.0001 mM for 3'-dideoxythymidine triphosphate (wild-type enzyme) [Nissley 2007]; 0.000113 mM for efavirenz (mutant enzyme T139V) [Nissley 2007]; 0.00012 mM for d4T-TP (mutant enzyme I132M) [Nissley 2007]; 0.00013 mM for d4T-TP (mutant enzyme I132A) [Nissley 2007]; 0.00014 mM for d4T-TP (mutant enzyme T139V) [Nissley 2007]; 0.00016 mM for d4T-TP (mutant enzyme E138A) [Nissley 2007]; 0.00016 mM for d4T-TP (mutant enzyme E138K) [Nissley 2007]; 0.00016 mM for d4T-TP (mutant enzyme I135A) [Nissley 2007]; 0.00017 mM for d4T-TP (mutant enzyme I135M) [Nissley 2007]; 0.00018 mM for d4T-TP (mutant enzyme N137A) [Nissley 2007]; 0.000188 mM for efavirenz (mutant enzyme E138A) [Nissley 2007]; 0.000188 mM for efavirenz (mutant enzyme I135A) [Nissley 2007]; 0.000197 mM for efavirenz (mutant enzyme I135M) [Nissley 2007]; 0.0002 mM for d4T-TP (wild-type enzyme) [Nissley 2007]; 0.000216 mM for efavirenz (mutant enzyme E138K) [Nissley 2007]; 0.000432 mM for efavirenz (mutant enzyme I132M) [Nissley 2007]; 0.00152 mM for Delavirdine (mutant enzyme N137A) [Nissley 2007]; 0.00218 mM for Delavirdine (wild-type enzyme) [Nissley 2007]; 0.00261 mM for Delavirdine (mutant enzyme T139V) [Nissley 2007]; 0.00392 mM for Delavirdine (mutant enzyme I135M) [Nissley 2007]; 0.0065 mM for nevirapine (mutant enzyme N137A) [Nissley 2007]; 0.0072 mM for nevirapine (wild-type enzyme) [Nissley 2007]; 0.00762 mM for Delavirdine (mutant enzyme E138A) [Nissley 2007]; 0.0087 mM for Delavirdine (mutant enzyme I132A) [Nissley 2007]
IC50 in Human immunodeficiency virus 1: 0.0123 mM for nevirapine (mutant enzyme T139V) [Nissley 2007]; 0.013 mM for Delavirdine (mutant enzyme E138K) [Nissley 2007]; 0.0137 mM for nevirapine (mutant enzyme E138A) [Nissley 2007]; 0.0159 mM for nevirapine (mutant enzyme E138K) [Nissley 2007]; 0.018 mM for nevirapine (mutant enzyme I132A) [Nissley 2007]; 0.0302 mM for Delavirdine (mutant enzyme I132M) [Nissley 2007]; 0.0346 mM for Delavirdine (mutant enzyme I135A) [Nissley 2007]; 0.0389 mM for nevirapine (mutant enzyme I135M) [Nissley 2007]; 0.062 mM for nevirapine (mutant enzyme I132M) [Nissley 2007]; 0.087 mM for nevirapine (mutant enzyme I135A) [Nissley 2007]; IC50-values of aptamers [Held 2006]; 0.00006 mM for efavirenz [Held 2006]; 0.00129 mM for nevirapine [Held 2006]; 0.00134 mM for azidothymidine triphosphate [Held 2006]; 0.00224 mM for 2',3'-dideoxy-CTP [Held 2006]; 0.0017 mM for nevirapine [Herschhorn 2007]; 0.0035 mM for 4-(3-iodophenyl)-3-oxobutanenitrile [Herschhorn 2007]; 0.0041 mM for 3-(3-chlorophenyl)-3-oxopropanenitrile [Herschhorn 2007]; 0.0098 mM for 3-benzoyl-3-oxopropanenitrile [Herschhorn 2007]; 0.0099 mM for 4-(3-bromo-4-chlorophenyl)-1H-imidazole-5-carboxamide [Herschhorn 2007]; 0.0163 mM for 4-(3-benzoylphenyl)thiazole-5-carboxamide [Herschhorn 2007]; 0.0296 mM for 3-(3-iodophenyl)-3-oxopropanamide [Herschhorn 2007]; 0.0334 mM for 3-phenyl-3-oxopropanenitrile [Herschhorn 2007]; 0.0441 mM for 2-amino-4-(3-benzoylphenyl)thiazole-5-carboxamide [Herschhorn 2007]; 0.0544 mM for 2-amino-4-(3-chlorophenyl)thiazole-5-carboxamide [Herschhorn 2007]; 0.0592 mM for 2-amino-4-(3-phenylphenyl)thiazole-5-carboxamide [Herschhorn 2007]; 0.0643 mM for 3-(2-cyanoacetyl)phenyl diethyl phosphate [Herschhorn 2007]; 0.0798 mM for 4-(3-chlorophenyl)-1H-imidazole-5-carboxamide [Herschhorn 2007]; 0.0807 mM for 2-amino-4-phenylthiazole-5-carboxamide [Herschhorn 2007]; 0.0875 mM for 4-(3-bromo-4-chlorophenyl)thiazole-5-carboxamide [Herschhorn 2007]; 0.118 mM for 2-amino-4-(3-bromo-4-chlorophenyl)thiazole-5-carboxamide [Herschhorn 2007]; 0.1254 mM for 2-amino-4-(3-iodophenyl)thiazole-5-carboxamide [Herschhorn 2007]; 0.283 mM for 4-phenylthiazole-5-carboxamide [Herschhorn 2007]; 0.3 mM for 4-phenyl-1H-imidazole-5-carboxamide [Herschhorn 2007]; the IC50 values for 3-[(8Z)-pentadec-8-en-1-yl]phenol, 3-[(10Z)-heptadec-10-en-1-yl]phenol, 3-tridecylphenol, 3-pentadecylphenol, 5-[(8Z)-pentadec-8-en-1-yl]benzene-1,3-diol, 5-tridecylbenzene-1,3-diol, 2-hydroxy-6-[(8Z)-pentadec-8-en-1-yl]benzoic acid, 2-[(10Z)-heptadec-10-en-1-yl]-6-hydroxybenzoic acid, and 2-hydroxy-6-pentadecylbenzoic acid are above 100 microM [Lee 2008]
IC50 in Human immunodeficiency virus 1: 0.00028 mM for nevirapine [Lee 2008]; 0.000003 mM for efavirenz (pH and temperature not specified in the publication) [Esposito 2011]; 0.005 mM for 2-[2-(4-bromophenyl)-2-oxoethoxy]-9,10-dioxo-9,10-dihydroanthracen-1-yl acetate (pH and temperature not specified in the publication) [Esposito 2011]; 0.006 mM for 2-[2-(biphenyl-4-yl)-2-oxoethoxy]-9,10-dioxo-9,10-dihydroanthracen-1-yl acetate (pH and temperature not specified in the publication) [Esposito 2011]; 0.012 mM for 9,10-dioxo-9,10-dihydroanthracene-1,2-diyl dibenzoate (pH and temperature not specified in the publication) [Esposito 2011]; 0.014 mM for 1,2-bis(2-oxopropoxy)anthracene-9,10-dione (pH and temperature not specified in the publication) [Esposito 2011]; 0.06 mM for 9,10-dioxo-2-(2-oxo-2-phenylethoxy)-9,10-dihydroanthracen-1-yl acetate (pH and temperature not specified in the publication) [Esposito 2011]; 0.061 mM for 9,10-dioxo-2-[(3-oxobutan-2-yl)oxy]-9,10-dihydroanthracen-1-yl acetate (pH and temperature not specified in the publication) [Esposito 2011]; 0.079 mM for alizarin (pH and temperature not specified in the publication) [Esposito 2011]; 0.082 mM for 9,10-dioxo-2-(prop-2-en-1-yloxy)-9,10-dihydroanthracen-1-yl acetate (pH and temperature not specified in the publication) [Esposito 2011]; 0.1 mM for 9,10-dioxo-2-(prop-2-yn-1-yloxy)-9,10-dihydroanthracen-1-yl acetate (above, pH and temperature not specified in the publication) [Esposito 2011]; 0.1 mM for 9,10-dioxo-9,10-dihydroanthracene-1,2-diyl diacetate (above, pH and temperature not specified in the publication) [Esposito 2011]; 0.1 mM for 9,10-dioxo-2-(2-oxopropoxy)-9,10-dihydroanthracen-1-yl acetate (above, pH and temperature not specified in the publication) [Esposito 2011]; 0.1 mM for 9,10-dioxo-2-[(2-oxopentan-3-yl)oxy]-9,10-dihydroanthracen-1-yl acetate (above, pH and temperature not specified in the publication) [Esposito 2011]; 0.1 mM for 1,2-bis[(3-oxobutan-2-yl)oxy]anthracene-9,10-dione (above, pH and temperature not specified in the publication) [Esposito 2011]; 0.00126 mM for PHP protein (pH and temperature not specified in the publication) [Ma 2013]; 0.00000076 mM for 1,14-di-3'-fluoro-2',3'-dideoxythymidine-tetradecanoate (enzyme from HIV-1 US/92/727, pH and temperature not specified in the publication) [Agarwal 2012]; 0.00000097 mM for 1,12-di-3'-fluoro-2',3'-dideoxythymidine-dodecanoate (enzyme from HIV-1 US/92/727, pH and temperature not specified in the publication) [Agarwal 2012]
IC50 in Human immunodeficiency virus 1: 0.000001 mM for 1,10-di-3'-fluoro-2',3'-dideoxythymidine-decanoate (enzyme from HIV-1 US/92/727, pH and temperature not specified in the publication) [Agarwal 2012]; 0.000002 mM for 3'-azido-2',3'-dideoxythymidine (enzyme from HIV-1 III B, pH and temperature not specified in the publication) [Agarwal 2012]; 0.000002 mM for 3'-fluoro-2',3'-dideoxythymidine (enzyme from HIV-1 US/92/727, pH and temperature not specified in the publication) [Agarwal 2012]; 0.000002 mM for 1,12-di-3'-azido-2',3'-dideoxythymidine-dodecanoate (enzyme from HIV-1 US/92/727, pH and temperature not specified in the publication) [Agarwal 2012]; 0.000003 mM for 1,14-di-3'-fluoro-2',3'-dideoxythymidine-tetradecanoate (enzyme from HIV-1 III B, pH and temperature not specified in the publication) [Agarwal 2012]; 0.000003 mM for 1,14-di-3'-azido-2',3'-dideoxythymidine-tetradecanoate (enzyme from HIV-1 III B, pH and temperature not specified in the publication) [Agarwal 2012]; 0.000003 mM for 1,14-di-2',3'-dideoxy-3'-thiacytidine-tetradecanoate (enzyme from HIV-1 III B, pH and temperature not specified in the publication) [Agarwal 2012]; 0.000003 mM for 1,14-di-3'-azido-2',3'-dideoxythymidine-tetradecanoate (enzyme from HIV-1 US/92/727, pH and temperature not specified in the publication) [Agarwal 2012]; 0.000004 mM for 1,10-di-3'-fluoro-2',3'-dideoxythymidine-decanoate (enzyme from HIV-1 III B, pH and temperature not specified in the publication) [Agarwal 2012]; 0.000004 mM for 1,12-di-3'-fluoro-2',3'-dideoxythymidine-dodecanoate (enzyme from HIV-1 III B, pH and temperature not specified in the publication) [Agarwal 2012]; 0.000004 mM for 1,12-di-3'-azido-2',3'-dideoxythymidine-dodecanoate (enzyme from HIV-1 III B, pH and temperature not specified in the publication) [Agarwal 2012]; 0.000004 mM for 1,10-di-3'-azido-2',3'-dideoxythymidine-decanoate (enzyme from HIV-1 US/92/727, pH and temperature not specified in the publication) [Agarwal 2012]; 0.000005 mM for 1,10-di-3'-azido-2',3'-dideoxythymidine-decanoate (enzyme from HIV-1 III B, pH and temperature not specified in the publication) [Agarwal 2012]; 0.000008 mM for 3'-azido-2',3'-dideoxythymidine (enzyme from HIV-1 US/92/727, pH and temperature not specified in the publication) [Agarwal 2012]; 0.000009 mM for 1,12-di-2',3'-dideoxy-3'-thiacytidine-dodecanoate (enzyme from HIV-1 III B, pH and temperature not specified in the publication) [Agarwal 2012]; 0.00002 mM for 3'-fluoro-2',3'-dideoxythymidine (enzyme from HIV-1 III B, pH and temperature not specified in the publication) [Agarwal 2012]
IC50 in Human immunodeficiency virus 1: 0.00002 mM for 1,12-di-2',3'-dideoxy-3'-thiacytidine-dodecanoate (enzyme from HIV-1 US/92/727, pH and temperature not specified in the publication) [Agarwal 2012]; 0.00003 mM for 1,10-di-2',3'-dideoxy-3'-thiacytidine-decanoate (enzyme from HIV-1 III B, pH and temperature not specified in the publication) [Agarwal 2012]; 0.00003 mM for 1,14-di-2',3'-dideoxy-3'-thiacytidine-tetradecanoate (enzyme from HIV-1 US/92/727, pH and temperature not specified in the publication) [Agarwal 2012]; 0.00006 mM for 1,10-di-2',3'-dideoxy-3'-thiacytidine-decanoate (enzyme from HIV-1 US/92/727, pH and temperature not specified in the publication) [Agarwal 2012]; 0.00009 mM for 2',3'-dideoxy-3'-thiacytidine (enzyme from HIV-1 US/92/727, pH and temperature not specified in the publication) [Agarwal 2012]; 0.00013 mM for 1,4-di-2',3'-dideoxy-3'-thiacytidine-succinate (enzyme from HIV-1 III B, pH and temperature not specified in the publication) [Agarwal 2012]; 0.00015 mM for 1,4-di-2',3'-dideoxy-3'-thiacytidine-succinate (enzyme from HIV-1 US/92/727, pH and temperature not specified in the publication) [Agarwal 2012]; 0.0002 mM for 2',3'-dideoxy-3'-thiacytidine (enzyme from HIV-1 III B, pH and temperature not specified in the publication) [Agarwal 2012]; 0.000001 mM for 3-([3-bromo-5-fluoro-2-oxo-6-[2-(pyridin-4-yl)ethyl]-1,2-dihydropyridin-4-yl]oxy)-5-chlorobenzonitrile (mutant K103N, pH and temperature not specified in the publication) [Kennedy-Smith 2010]; 0.000001 mM for 3-([3-bromo-5-fluoro-2-oxo-6-[2-(pyridin-4-yl)ethyl]-1,2-dihydropyridin-4-yl]oxy)-5-chlorobenzonitrile (mutant Y181C, pH and temperature not specified in the publication) [Kennedy-Smith 2010]; 0.000002 mM for 3-chloro-5-([3-chloro-6-methyl-2-oxo-5-[2-(pyridin-3-yl)ethyl]-1,2-dihydropyridin-4-yl]oxy)benzonitrile (mutant K103N, pH and temperature not specified in the publication) [Kennedy-Smith 2010]; 0.000002 mM for efavirenz (wild-type enzyme, pH and temperature not specified in the publication) [Kennedy-Smith 2010]; 0.000002 mM for 3-([3-bromo-5-fluoro-2-oxo-6-[2-(pyridin-4-yl)ethyl]-1,2-dihydropyridin-4-yl]oxy)-5-chlorobenzonitrile (wild-type enzyme, pH and temperature not specified in the publication) [Kennedy-Smith 2010]; 0.000003 mM for efavirenz (mutant Y181C, pH and temperature not specified in the publication) [Kennedy-Smith 2010]; 0.000003 mM for 3-chloro-5-([3-chloro-6-methyl-2-oxo-5-[2-(pyridin-3-yl)ethyl]-1,2-dihydropyridin-4-yl]oxy)benzonitrile (mutant Y181C, pH and temperature not specified in the publication) [Kennedy-Smith 2010]
IC50 in Human immunodeficiency virus 1: 0.000004 mM for 3-([6-[2-(1,3-benzoxazol-2-yl)ethyl]-3-chloro-2-oxo-1,2-dihydropyridin-4-yl]oxy)-5-chlorobenzonitrile (mutant Y181C, pH and temperature not specified in the publication) [Kennedy-Smith 2010]; 0.000004 mM for 3-chloro-5-([3-chloro-6-methyl-2-oxo-5-[2-(pyridin-3-yl)ethyl]-1,2-dihydropyridin-4-yl]oxy)benzonitrile (wild-type enzyme, pH and temperature not specified in the publication) [Kennedy-Smith 2010]; 0.000005 mM for 3-chloro-5-[[3-chloro-6-methyl-2-oxo-5-(phenoxymethyl)-1,2-dihydropyridin-4-yl]oxy]benzonitrile (mutant K103N, pH and temperature not specified in the publication) [Kennedy-Smith 2010]; 0.000006 mM for 3-chloro-5-([3-chloro-6-[2-(3-chlorophenyl)ethyl]-2-oxo-1,2-dihydropyridin-4-yl]oxy)benzonitrile (mutant K103N, pH and temperature not specified in the publication) [Kennedy-Smith 2010]; 0.000006 mM for 3-chloro-5-[[3-chloro-6-methyl-2-oxo-5-(phenoxymethyl)-1,2-dihydropyridin-4-yl]oxy]benzonitrile (mutant Y181C, pH and temperature not specified in the publication) [Kennedy-Smith 2010]; 0.000006 mM for 3-([6-[2-(1,3-benzoxazol-2-yl)ethyl]-3-chloro-2-oxo-1,2-dihydropyridin-4-yl]oxy)-5-chlorobenzonitrile (wild-type enzyme, pH and temperature not specified in the publication) [Kennedy-Smith 2010]; 0.000006 mM for 3-chloro-5-[[3-chloro-6-methyl-2-oxo-5-(phenoxymethyl)-1,2-dihydropyridin-4-yl]oxy]benzonitrile (wild-type enzyme, pH and temperature not specified in the publication) [Kennedy-Smith 2010]; 0.000007 mM for 3-[(5-benzyl-3-bromo-6-methyl-2-oxo-1,2-dihydropyridin-4-yl)oxy]-5-chlorobenzonitrile (mutant K103N, pH and temperature not specified in the publication) [Kennedy-Smith 2010]; 0.000007 mM for 3-chloro-5-([3-chloro-6-[2-(3-chlorophenyl)ethyl]-2-oxo-1,2-dihydropyridin-4-yl]oxy)benzonitrile (mutant Y181C, pH and temperature not specified in the publication) [Kennedy-Smith 2010]; 0.000007 mM for 3-chloro-5-[[3-chloro-5-fluoro-2-oxo-6-(2-phenylethyl)-1,2-dihydropyridin-4-yl]oxy]benzonitrile (wild-type enzyme, pH and temperature not specified in the publication) [Kennedy-Smith 2010]; 0.000008 mM for 3-([3-bromo-6-[2-(3-chlorophenyl)ethyl]-5-fluoro-2-oxo-1,2-dihydropyridin-4-yl]oxy)-5-chlorobenzonitrile (mutant K103N, pH and temperature not specified in the publication) [Kennedy-Smith 2010]; 0.000008 mM for 3-([3-bromo-2-oxo-5-[(pyridin-3-yloxy)methyl]-1,2-dihydropyridin-4-yl]oxy)-5-chlorobenzonitrile (mutant Y181C, pH and temperature not specified in the publication) [Kennedy-Smith 2010]; 0.000008 mM for 3-([3-bromo-6-[2-(3-chlorophenyl)ethyl]-5-fluoro-2-oxo-1,2-dihydropyridin-4-yl]oxy)-5-chlorobenzonitrile (mutant Y181C, pH and temperature not specified in the publication) [Kennedy-Smith 2010]
IC50 in Human immunodeficiency virus 1: 0.000008 mM for 3-([3-bromo-2-oxo-5-[(pyridin-4-yloxy)methyl]-1,2-dihydropyridin-4-yl]oxy)-5-chlorobenzonitrile (mutant Y181C, pH and temperature not specified in the publication) [Kennedy-Smith 2010]; 0.000008 mM for 3-[(5-benzyl-3-bromo-6-methyl-2-oxo-1,2-dihydropyridin-4-yl)oxy]-5-chlorobenzonitrile (mutant Y181C, pH and temperature not specified in the publication) [Kennedy-Smith 2010]; 0.000008 mM for 3-chloro-5-[[3-chloro-2-oxo-6-(2-phenylethyl)-1,2-dihydropyridin-4-yl]oxy]benzonitrile (wild-type enzyme, pH and temperature not specified in the publication) [Kennedy-Smith 2010]; 0.00001 mM for 3-([3-bromo-2-oxo-5-[(pyridin-4-yloxy)methyl]-1,2-dihydropyridin-4-yl]oxy)-5-chlorobenzonitrile (wild-type enzyme, pH and temperature not specified in the publication) [Kennedy-Smith 2010]; 0.00001 mM for 3-[(5-benzyl-3-bromo-6-methyl-2-oxo-1,2-dihydropyridin-4-yl)oxy]-5-chlorobenzonitrile (wild-type enzyme, pH and temperature not specified in the publication) [Kennedy-Smith 2010]; 0.000011 mM for 3-[[3-bromo-2-oxo-5-(pyridin-4-ylmethoxy)-1,2-dihydropyridin-4-yl]oxy]-5-chlorobenzonitrile (mutant Y181C, pH and temperature not specified in the publication) [Kennedy-Smith 2010]; 0.000011 mM for 3-([3-bromo-2-oxo-5-[(pyridin-3-yloxy)methyl]-1,2-dihydropyridin-4-yl]oxy)-5-chlorobenzonitrile (wild-type enzyme, pH and temperature not specified in the publication) [Kennedy-Smith 2010]; 0.000012 mM for 3-chloro-5-([3-chloro-6-[2-(3-chlorophenyl)ethyl]-2-oxo-1,2-dihydropyridin-4-yl]oxy)benzonitrile (wild-type enzyme, pH and temperature not specified in the publication) [Kennedy-Smith 2010]; 0.000012 mM for 3-[6-bromo-3-[2-(3,4-dihydroisoquinolin-2(1H)-yl)-2-oxoethyl]-2-fluorophenoxy]-5-chlorobenzonitrile (wild-type enzyme, pH and temperature not specified in the publication) [Kennedy-Smith 2010]; 0.000013 mM for 3-[[3-bromo-2-oxo-5-(pyridin-4-ylmethoxy)-1,2-dihydropyridin-4-yl]oxy]-5-chlorobenzonitrile (mutant K103N, pH and temperature not specified in the publication) [Kennedy-Smith 2010]; 0.000014 mM for 3-chloro-5-([3-chloro-2-oxo-6-[2-(pyridin-4-yl)ethyl]-1,2-dihydropyridin-4-yl]oxy)benzonitrile (mutant K103N, pH and temperature not specified in the publication) [Kennedy-Smith 2010]; 0.000014 mM for 3-([3-bromo-2-oxo-5-[(pyridin-4-yloxy)methyl]-1,2-dihydropyridin-4-yl]oxy)-5-chlorobenzonitrile (mutant K103N, pH and temperature not specified in the publication) [Kennedy-Smith 2010]; 0.000016 mM for 3-([3-bromo-2-oxo-5-[(pyridin-3-yloxy)methyl]-1,2-dihydropyridin-4-yl]oxy)-5-chlorobenzonitrile (mutant K103N, pH and temperature not specified in the publication) [Kennedy-Smith 2010]
IC50 in Human immunodeficiency virus 1: 0.000016 mM for 3-([6-[2-(1,3-benzoxazol-2-yl)ethyl]-3-chloro-2-oxo-1,2-dihydropyridin-4-yl]oxy)-5-chlorobenzonitrile (mutant K103N, pH and temperature not specified in the publication) [Kennedy-Smith 2010]; 0.000016 mM for 3-chloro-5-([3-chloro-2-oxo-6-[2-(pyridin-3-yl)ethyl]-1,2-dihydropyridin-4-yl]oxy)benzonitrile (mutant K103N, pH and temperature not specified in the publication) [Kennedy-Smith 2010]; 0.000017 mM for 3-([3-bromo-6-[2-(3-chlorophenyl)ethyl]-5-fluoro-2-oxo-1,2-dihydropyridin-4-yl]oxy)-5-chlorobenzonitrile (wild-type enzyme, pH and temperature not specified in the publication) [Kennedy-Smith 2010]; 0.000019 mM for 3-chloro-5-([3-chloro-2-oxo-6-[2-(pyridin-4-yl)ethyl]-1,2-dihydropyridin-4-yl]oxy)benzonitrile (wild-type enzyme, pH and temperature not specified in the publication) [Kennedy-Smith 2010]; 0.000021 mM for 3-chloro-5-([3-chloro-2-oxo-6-[2-(pyridin-4-yl)ethyl]-1,2-dihydropyridin-4-yl]oxy)benzonitrile (mutant Y181C, pH and temperature not specified in the publication) [Kennedy-Smith 2010]; 0.000021 mM for 3-chloro-5-([3-chloro-2-oxo-6-[2-(pyridin-2-yl)ethyl]-1,2-dihydropyridin-4-yl]oxy)benzonitrile (wild-type enzyme, pH and temperature not specified in the publication) [Kennedy-Smith 2010]; 0.000021 mM for 3-[[3-bromo-2-oxo-5-(pyridin-4-ylmethoxy)-1,2-dihydropyridin-4-yl]oxy]-5-chlorobenzonitrile (wild-type enzyme, pH and temperature not specified in the publication) [Kennedy-Smith 2010]; 0.000022 mM for 3-chloro-5-([3-chloro-2-oxo-6-[2-(pyridin-3-yl)ethyl]-1,2-dihydropyridin-4-yl]oxy)benzonitrile (mutant Y181C, pH and temperature not specified in the publication) [Kennedy-Smith 2010]; 0.000022 mM for 3-chloro-5-([3-chloro-2-oxo-6-[2-(pyridin-3-yl)ethyl]-1,2-dihydropyridin-4-yl]oxy)benzonitrile (wild-type enzyme, pH and temperature not specified in the publication) [Kennedy-Smith 2010]; 0.00003 mM for 3-chloro-5-([3-chloro-6-[2-(3,4-dihydroisoquinolin-2(1H)-yl)-2-oxoethyl]-5-fluoro-2-oxo-1,2-dihydropyridin-4-yl]oxy)benzonitrile (wild-type enzyme, pH and temperature not specified in the publication) [Kennedy-Smith 2010]; 0.000033 mM for 3-chloro-5-([3-chloro-2-oxo-6-[2-(pyridin-2-yl)ethyl]-1,2-dihydropyridin-4-yl]oxy)benzonitrile (mutant Y181C, pH and temperature not specified in the publication) [Kennedy-Smith 2010]; 0.000034 mM for 3-[(5-benzyl-3-bromo-2-oxo-1,2-dihydropyridin-4-yl)oxy]-5-chlorobenzonitrile (wild-type enzyme, pH and temperature not specified in the publication) [Kennedy-Smith 2010]
IC50 in Human immunodeficiency virus 1: 0.000041 mM for 3-[(5-benzyl-3-bromo-2-oxo-1,2-dihydropyridin-4-yl)oxy]-5-chlorobenzonitrile (mutant Y181C, pH and temperature not specified in the publication) [Kennedy-Smith 2010]; 0.000065 mM for efavirenz (mutant K103N, pH and temperature not specified in the publication) [Kennedy-Smith 2010]; 0.000071 mM for 3-[(5-benzyl-3-bromo-2-oxo-1,2-dihydropyridin-4-yl)oxy]-5-chlorobenzonitrile (mutant K103N, pH and temperature not specified in the publication) [Kennedy-Smith 2010]; 0.000078 mM for 3-chloro-5-([3-chloro-2-oxo-6-[2-(pyridin-2-yl)ethyl]-1,2-dihydropyridin-4-yl]oxy)benzonitrile (mutant K103N, pH and temperature not specified in the publication) [Kennedy-Smith 2010]; 0.00022 mM for 3-chloro-5-([6-[2-(3,4-dihydroisoquinolin-2(1H)-yl)-2-oxoethyl]-3-(dimethylamino)-5-fluoro-2-oxo-1,2-dihydropyridin-4-yl]oxy)benzonitrile (wild-type enzyme, pH and temperature not specified in the publication) [Kennedy-Smith 2010]; 0.00015 mM for 6-chloro-4-(3,5-dimethylphenoxy)quinolin-2(1H)-one (pH and temperature not specified in the publication) [Cheng 2011]; 0.00021 mM for 6-chloro-4-[(3,5-dimethylphenyl)sulfanyl]quinolin-2(1H)-one (pH and temperature not specified in the publication) [Cheng 2011]; 0.0026 mM for 6-chloro-4-[(3,5-dimethylphenyl)sulfinyl]quinolin-2(1H)-one (pH and temperature not specified in the publication) [Cheng 2011]; 0.003 mM for 6-chloro-4-phenoxyquinolin-2(1H)-one (pH and temperature not specified in the publication) [Cheng 2011]; 0.0056 mM for 6-chloro-4-(phenylsulfanyl)quinolin-2(1H)-one (pH and temperature not specified in the publication) [Cheng 2011]; 0.0089 mM for 6-chloro-4-(phenylsulfinyl)quinolin-2(1H)-one (pH and temperature not specified in the publication) [Cheng 2011]; 0.01 mM for 6-chloro-4-[(3,5-dimethylphenyl)sulfonyl]quinolin-2(1H)-one (pH and temperature not specified in the publication) [Cheng 2011]; 0.018 mM for 4-[(3,5-dimethylphenyl)sulfanyl]quinolin-2(1H)-one (pH and temperature not specified in the publication) [Cheng 2011]; 0.049 mM for 6-chloro-4-(phenylsulfonyl)quinolin-2(1H)-one (pH and temperature not specified in the publication) [Cheng 2011]; 0.1 mM for 3-([3-bromo-2-oxo-5-[(pyridin-3-yloxy)methyl]-1,2-dihydropyridin-4-yl]oxy)-5-chlorobenzonitrile (pH and temperature not specified in the publication) [Cheng 2011]; 0.1 mM for 6-chloro-4-phenylquinolin-2(1H)-one (pH and temperature not specified in the publication) [Cheng 2011]; 0.1 mM for 6-chloro-4-(2-fluorophenyl)quinolin-2(1H)-one (pH and temperature not specified in the publication) [Cheng 2011]
IC50 in Human immunodeficiency virus 1: 0.00006 mM for 3'-azido-2',3'-dideoxyguanosine triphosphate (pH 7.5, 37°C, mutant M184V) [Herman 2012]; 0.00012 mM for zidovudine triphosphate (pH 7.5, 37°C, mutant M184V) [Herman 2012]; 0.00013 mM for zidovudine triphosphate (pH 7.5, 37°C, wild-type enzyme) [Herman 2012]; 0.00015 mM for 3'-azido-2',3'-dideoxyguanosine triphosphate (pH 7.5, 37°C, wild-type enzyme) [Herman 2012]; 0.00016 mM for 3'-azido-2',3'-dideoxyadenosine triphosphate (pH 7.5, 37°C, wild-type enzyme) [Herman 2012]; 0.00018 mM for zidovudine triphosphate (pH 7.5, 37°C, mutant L74V) [Herman 2012]; 0.00019 mM for 3'-azido-2',3'-dideoxyadenosine triphosphate (pH 7.5, 37°C, mutant M184V) [Herman 2012]; 0.00025 mM for 3'-azido-2',3'-dideoxyguanosine triphosphate (pH 7.5, 37°C, mutant L74V) [Herman 2012]; 0.0003 mM for 3'-azido-2',3'-dideoxyguanosine triphosphate (pH 7.5, 37°C, mutant Q151M) [Herman 2012]; 0.00034 mM for 3'-azido-2',3'-dideoxy-2,6-diaminopurine-beta-D-ribofuranosyl 5'-triphosphate (pH 7.5, 37°C, mutant M184V) [Herman 2012]; 0.00036 mM for 3'-azido-2',3'-dideoxyguanosine triphosphate (pH 7.5, 37°C, mutant K65R) [Herman 2012]; 0.00042 mM for 3'-azido-2',3'-dideoxyadenosine triphosphate (pH 7.5, 37°C, mutant L74V) [Herman 2012]; 0.00066 mM for zidovudine triphosphate (pH 7.5, 37°C, mutant K65R) [Herman 2012]; 0.0007 mM for 3'-azido-2',3'-dideoxyadenosine triphosphate (pH 7.5, 37°C, mutant K65R) [Herman 2012]; 0.0008 mM for 3'-azido-2',3'-dideoxy-2,6-diaminopurine-beta-D-ribofuranosyl 5'-triphosphate (pH 7.5, 37°C, wild-type enzyme) [Herman 2012]; 0.0013 mM for 3'-azido-2',3'-dideoxy-2,6-diaminopurine-beta-D-ribofuranosyl 5'-triphosphate (pH 7.5, 37°C, mutant L74V) [Herman 2012]; 0.0014 mM for 3'-azido-2',3'-dideoxyadenosine triphosphate (pH 7.5, 37°C, mutant Q151M) [Herman 2012]; 0.0025 mM for 3'-azido-2',3'-dideoxy-2,6-diaminopurine-beta-D-ribofuranosyl 5'-triphosphate (pH 7.5, 37°C, mutant K65R) [Herman 2012]; 0.0025 mM for 3'-azido-2',3'-dideoxy-2-amino-6-chloropurine-beta-D-ribofuranosyl 5'-triphosphate (pH 7.5, 37°C, mutant M184V) [Herman 2012]; 0.0027 mM for zidovudine triphosphate (pH 7.5, 37°C, mutant Q151M) [Herman 2012]; 0.0032 mM for 3'-azido-2',3'-dideoxy-2-amino-6-chloropurine-beta-D-ribofuranosyl 5'-triphosphate (pH 7.5, 37°C, wild-type enzyme) [Herman 2012]; 0.0041 mM for 3'-azido-2',3'-dideoxy-2-amino-6-N-allylaminopurine-beta-D-ribofuranosyl 5'-triphosphate (pH 7.5, 37°C, wild-type enzyme) [Herman 2012]; 0.0042 mM for 3'-azido-2',3'-dideoxy-2,6-diaminopurine-beta-D-ribofuranosyl 5'-triphosphate (pH 7.5, 37°C, mutant Q151M) [Herman 2012]

Enzyme: EC 2.7.7.49: RNA-directed DNA polymerase.

References:
[Quinones-Mateu 1997] Quinones-Mateu, M.E.; Soriano, V.; Domingo, E.; Menendez-Arias, L. Characterization of the reverse transcriptase of a human immunodeficiency virus type 1 group O isolate (1997), Virology, 236, 364-373.
[Hang 2007] Hang, J.Q.; Li, Y.; Yang, Y.; Cammack, N.; Mirzadegan, T.; Klumpp, K. Substrate-dependent inhibition or stimulation of HIV RNase H activity by non-nucleoside reverse transcriptase inhibitors (NNRTIs) (2007), Biochem. Biophys. Res. Commun., 352, 341-350.
[Nissley 2007] Nissley, D.V.; Radzio, J.; Ambrose, Z.; Sheen, C.W.; Hamamouch, N.; Moore, K.L.; Tachedjian, G.; Sluis-Cremer, N. Characterization of novel non-nucleoside reverse transcriptase (RT) inhibitor resistance mutations at residues 132 and 135 in the 51 kDa subunit of HIV-1 RT (2007), Biochem. J., 404, 151-157.
[Held 2006] Held, D.M.; Kissel, J.D.; Saran, D.; Michalowski, D.; Burke, D.H. Differential susceptibility of HIV-1 reverse transcriptase to inhibition by RNA aptamers in enzymatic reactions monitoring specific steps during genome replication (2006), J. Biol. Chem., 281, 25712-25722.
[Herschhorn 2007] Herschhorn, A.; Lerman, L.; Weitman, M.; Gleenberg, I.O.; Nudelman, A.; Hizi, A. De novo parallel design, synthesis and evaluation of inhibitors against the reverse transcriptase of human immunodeficiency virus type-1 and drug-resistant variants (2007), J. Med. Chem., 50, 2370-2384.
[Lee 2008] Lee, J.S.; Hattori, M.; Kim, J. Inhibition of HIV-1 protease and RNase H of HIV-1 reverse transcriptase activities by long chain phenols from the sarcotestas of Ginkgo biloba (2008), Planta Med., 74, 532-534.
[Esposito 2011] Esposito, F.; Kharlamova, T.; Distinto, S.; Zinzula, L.; Cheng, Y.C.; Dutschman, G.; Floris, G.; Markt, P.; Corona, A.; Tramontano, E. Alizarine derivatives as new dual inhibitors of the HIV-1 reverse transcriptase-associated DNA polymerase and RNase H activities effective also on the RNase H activity of non-nucleoside resistant reverse transcriptases (2011), FEBS J., 278, 1444-1457.
[Ma 2013] Ma, X.; Liu, D.; Tang, H.; Wang, Y.; Wu, T.; Li, Y.; Yang, J.; Yang, J.; Sun, S.; Zhang, F. Purification and characterization of a novel antifungal protein with antiproliferation and anti-HIV-1 reverse transcriptase activities from Peganum harmala seeds (2013), Acta Biochim. Biophys. Sin. (Shanghai), 45, 87-94.
[Kim 2012] Kim, J.; Wang, L.; Li, Y.; Becnel, K.D.; Frey, K.M.; Garforth, S.J.; Prasad, V.R.; Schinazi, R.F.; Liotta, D.C.; Anderson, K.S. Pre-steady state kinetic analysis of cyclobutyl derivatives of 2-deoxyadenosine 5-triphosphate as inhibitors of HIV-1 reverse transcriptase (2012), Bioorg. Med. Chem. Lett., 22, 4064-4067.
[Agarwal 2012] Agarwal, H.K.; Buckheit, K.W.; Buckheit, R.W.; Parang, K. Synthesis and anti-HIV activities of symmetrical dicarboxylate esters of dinucleoside reverse transcriptase inhibitors (2012), Bioorg. Med. Chem. Lett., 22, 5451-5454.
[Kennedy-Smith 2010] Kennedy-Smith, J.; Arora, N.; Billedeau, J.; Fretland, J.; Hang, J.; Heilek, G.; Harris, S.; Hirschfeld, D.; Javanbakht, H.; Li, Y.; Liang, W.; Roetz, R.; Smith, M.; Su, G.; Suh, J.; Villasenor, A.; Wu, J.; Yasuda, D.; Klumpp, K.; Sweeney, Z. Synthesis and biological activity of new pyridone diaryl ether non-nucleoside inhibitors of HIV-1 reverse transcriptase (2010), MedChemComm, 1, 79-83.
[Cheng 2011] Cheng, P.; Gu, Q.; Liu, W.; Zou, J.F.; Ou, Y.Y.; Luo, Z.Y.; Zeng, J.G. Synthesis of quinolin-2-one alkaloid derivatives and their inhibitory activities against HIV-1 reverse transcriptase (2011), Molecules, 16, 7649-7661.
[Herman 2012] Herman, B.D.; Schinazi, R.F.; Zhang, H.W.; Nettles, J.H.; Stanton, R.; Detorio, M.; Obikhod, A.; Pradere, U.; Coats, S.J.; Mellors, J.W.; Sluis-Cremer, N. Substrate mimicry: HIV-1 reverse transcriptase recognizes 6-modified-3'-azido-2',3'-dideoxyguanosine-5'-triphosphates as adenosine analogs (2012), Nucleic Acids Res., 40, 381-390.
[Kang 2019] Kang, D.; Zhang, H.; Wang, Z.; Zhao, T.; Ginex, T.; Luque, F.J.; Yang, Y.; Wu, G.; Feng, D.; Wei, F.; Zhang, J.; De Clercq, E.; Pannecouque, C.; Chen, C.H.; Lee, K.H.; Murugan, N.A.; Steitz, T.A.; Zhan, P.; Liu, X. Identification of dihydrofuro[3,4-d]pyrimidine derivatives as novel HIV-1 non-nucleoside reverse transcriptase inhibitors with promising antiviral activities and desirable physicochemical properties (2019), J. Med. Chem., 62, 1484-1501 .